Left side:
- a fatty acid [fatty acid anion]: CHEBI:28868; formula CO2R, charge -1; SMILES *C(=O)[O-]
- holo-[ACP]: GENERIC:9685; reactive part O-(pantetheine-4'-phosphoryl)-L-serine residue (CHEBI:64479)
- ATP [ATP(4−)]: CHEBI:30616; formula C10H12N5O13P3, charge -4; SMILES Nc1ncnc2c1ncn2[C@@H]1O[C@H](COP(=O)([O-])OP(=O)([O-])OP(=O)([O-])[O-])[C@@H](O)[C@H]1O
Right side:
- a fatty acyl-[ACP]: GENERIC:14125; reactive part O-(S-fatty acylpantetheine-4'-phosphoryl)-L-serine residue (CHEBI:138651)
- AMP [adenosine 5'-monophosphate(2−)]: CHEBI:456215; formula C10H12N5O7P, charge -2; SMILES Nc1ncnc2c1ncn2[C@@H]1O[C@H](COP(=O)([O-])[O-])[C@@H](O)[C@H]1O
- diphosphate [diphosphate(3−)]: CHEBI:33019; formula HO7P2, charge -3; SMILES O=P([O-])([O-])OP(=O)([O-])O
Reaction SMILES (left to right): *N[C@@H](COP(=O)([O-])OCC(C)(C)[C@@H](O)C(=O)NCCC(=O)NCCS)C(*)=O.*C(=O)[O-].NC1=NC=NC2=C1N=CN2[C@@H]1O[C@H](COP(=O)([O-])OP(=O)([O-])OP(=O)([O-])[O-])[C@@H](O)[C@H]1O>>*N[C@@H](COP(=O)([O-])OCC(C)(C)[C@@H](O)C(=O)NCCC(=O)NCCSC(*)=O)C(*)=O.NC1=NC=NC2=C1N=CN2[C@@H]1O[C@H](COP(=O)([O-])[O-])[C@@H](O)[C@H]1O.O=P([O-])([O-])OP(=O)([O-])O
Status: approved, chemically balanced.

These participants make up RHEA:22660: a fatty acid + holo-[ACP] + ATP = a fatty acyl-[ACP] + AMP + diphosphate
Cross-references: KEGG R07325
General form of 4 reaction(s):
- a long-chain fatty acid + holo-[ACP] + ATP = a long-chain fatty acyl-[ACP] + AMP + diphosphate (RHEA:45588)
- a medium-chain fatty acid + holo-[ACP] + ATP = a medium-chain fatty acyl-[ACP] + AMP + diphosphate (RHEA:50460)
- a (2E)-enoyl fatty acid + holo-[ACP] + ATP = a (2E)-enoyl-[ACP] + AMP + diphosphate (RHEA:74911)
- a (3R)-3-isocyanyl-fatty acid + holo-[ACP] + ATP = a (3R)-3-isocyanyl-fatty acyl-[ACP] + AMP + diphosphate (RHEA:74955)
